Regulated entity: MAPK3
Type: protein
Organism: Homo sapiens
Identifier: P27361-3
Protein name: Mitogen-activated protein kinase 3

Curated causal relations that act on it:
1. CDK1 (Cyclin-dependent kinase 1) up-regulates the activity of MAPK3 by phosphorylation at Ser343 (PTDEVGQsPAAVGLG).
  Evidence (PMID 26459638; Homo sapiens): We found that CDK1 phosphorylates Ser343 of ERK1c, thereby allowing the binding of phosphorylated ERK1c to a complex that consists of PI4KIIIβ (also known as PI4KB) and the 14-3-3γ dimer (encoded by YWHAB).